OR51V1 (Homo sapiens): relations recorded in Comparative Toxicogenomics Database
This database curates links between chemicals and genes. Its gene-to-gene pairs are inferred by rule, often only because both genes are linked to the same chemical, so the cited papers may not show a direct effect.

OR51V1 is affected by CGP 52608 [PMID 28238834]; Resveratrol [PMID 23557933]; aflatoxin B1 [PMID 27153756, 28458013]; benzo[a]pyrene [PMID 27901495]; silicon dioxide [PMID 34973136].
OR51V1 is in a complex with RORA.